Ankrah2021 - Genome scale metabolic model of Drosophila gut microbe Acetobacter tropicalis (BioModels MODEL2002040004): Amino sugar and nucleotide sugar metabolism
Organism: Acetobacter tropicalis
2 reactions and 2 genes.

1. Beta-N-acetylhexosaminidase, cytosol (AHEXASE3), EC 3.2.1.52
   N,N'-diacetylchitobiose + H2O => 2 N-Acetyl-D-glucosamine  (cytoplasm)
   Genes: AtDm6_2597

2. Glucosamine-6-phosphate deaminase (G6PDA), EC 3.5.99.6
   D-Glucosamine 6-phosphate + H2O => D-Fructose 6-phosphate + Ammonium  (cytoplasm)
   Genes: AtDm6_2596

Genes: AtDm6_2597, AtDm6_2596